Pathway figure: The cytosolic disaggregation and refolding machinery
Paper: Biology of the Heat Shock Response and Protein Chaperones: Budding Yeast (Saccharomyces cerevisiae) as a Model System. Jacob Verghese, et al. Microbiol Mol Biol Rev. 2012 Jun;76(2):115-158. PMC3372250, F6

Caption: The cytosolic disaggregation and refolding machinery. The native protein is shown to be unfolded by heat shock (depicted as a salmon rectangle), which also causes changes in the sHsp oligomerization status. The constitutive Ssa Hsp70 chaperones partner with the J protein Ydj1 and at least one nucleotide exchange factor (NEF) to promote the refolding of disaggregated (Hsp104 pathway) or unfolded but protected (Hsp42 and Hsp26) proteins.
